EC 3.4.11.6: aminopeptidase B (BRENDA) (part 1 of 6)
Reaction: release of N-terminal Arg and Lys from oligopeptides when P1' is not Pro. Also acts on arylamides of Arg and Lys
Class: Hydrolases > Acting on peptide bonds (peptidases) > Aminopeptidases
Synonyms: More, Aminopeptidase, aminopeptidase, arginine, L-arginine aminopeptidase, arginyl aminopeptidase, arylamidase II, arginine aminopeptidase, Cl--activated arginine aminopeptidase, cytosol aminopeptidase, KAP, AAP, RAP, L-RAP, leukocyte-derived arginine aminopeptidase, protease IV, ACE2, double-zinc aminopeptidase, BSAP, LAPase, ColAP, cold-active aminopeptidase, Ap-B, pumAPE, arginine-aminopeptidase, Arg-AP, chloride-dependent-basic aminopeptidase, APB, arylamidase, cytosol aminopeptidase IV, Cl--activated arinine aminopeptidase, arginyl peptidase, ArgAP, LRAP, aminopeptidase-B, Co(II)-Ap-B, Cu(II)-Ap-B, Arg/Lys aminopeptidase, lysine-specific aminopeptidase, aminopeptidase B, dipeptidyl aminopeptidase BII, DAP BII, minopeptidase
BRENDA pathways: glutathione metabolism
KEGG pathways: Glutathione metabolism
MetaCyc pathways: gamma-glutamyl cycle; glutathione degradation (DUG pathway)

Protein:
- Aspergillus flavus, Aspergillus parasiticus, Homo sapiens, Mus musculus, Rattus norvegicus, Streptococcus mitis, Bos taurus, Dictyostelium discoideum, Sus scrofa, Canis lupus familiaris, Platyrrhini, Latilactobacillus sakei, Toxoplasma gondii, Vittaforma corneae, Acartia clausii, Centropages typicus, Corycaeus anglicus, Paracalanus parvus, Temora longicornis, Debaryomyces hansenii, Debaryomyces hansenii CECT 12487, Capra aegagrus [Sharma 1989, Mendz 1989, Schmidt 1988, Lauffart 1988a, Harbeson 1988, Lauffart 1988b, Ishiura 1987, Ocain 1987, Hiraoka 1985, Blahovec 1985, Chan 1985, Mantle 1984, Hiraoka 1983, Matsuzawa 1983, Soederling 1983a, Soederling 1983b, Soederling 1982, Kawata 1980a, Kawata 1980b, Knuuttila 1978, Aoyagi 1976, Suda 1976, Mäkinen 1972, Maekinen 1972, Maekinen 1971]
- further papers [Maekinen 1970a, Maekinen 1970b, Maekinen 1967a, Maekinen 1967b, Hopsu 1966a, Hopsu-Havu 1967, Hopsu 1966b, McDonald 1986, Cadel 1995, Toldra 1996, Fukasawa 1996, Yamada 1994, Belbacene 1993, Nagata 1991, Herranz 1991, Flores 1998, Sanz 2002, Saitoh 2006, Petrov 2004, Berthonneau 2000, Foulon 2004, Millership 2002, Cadel 2004, Fukasawa 2006, Hirose 2006]
- further papers [Pinyol 2007, Pham 2007, Knotz 2006, Bolumar 2006, Hwang 2007, Banegas 2006, Qu 2007, Hui 2006, Hwang 2008, Bogra 2009a, Bogra 2009b, Ogawa 2014, Cadel 2015, Ye 2012, Cadel 2019]
- 903; Streptococcus sanguinis, Streptococcus sanguinis 903 [Floderus 1990]
- K 12; Escherichia coli [Suzuki 2001]
- gene rnpep; Homo sapiens [Cadel 2004]
- haploid fungus, strain FB1; Ustilago maydis [Mercado-Flores 2004]
- male Wistar rats; Rattus norvegicus [Gasparello-Clemente 2003]
- male gilthead sea bream; Sparus aurata [Agirregoitia 2005]
- male sprague-dawley rats; Rattus norvegicus [Agirregoitia 2005]
- marine psychrophile, strain 34H; Colwellia psychrerythraea [Huston 2004]
- rainbow trout; Oncorhynchus mykiss [Agirregoitia 2005]
- strain ATCC 51502; Capnocytophaga granulosa [Ohishi 2005]
- strains ATCC 27853 and ATCC 33348; Pseudomonas aeruginosa [Bellemare 2008]
- var. Alaska; Pisum sativum [Cook 1997]
- AP-B (A2T1U6); Bos taurus [Hwang 2007]
- dapb2 (V5YM14); Pseudoxanthomonas mexicana, Pseudoxanthomonas mexicana WO24 [Sakamoto 2014]
- ERAP2 (Q6P179); Homo sapiens [Tanioka 2003]
- LTA4H (P09960); Homo sapiens [Zhang 2017, Lu 2017]
- Q938E9 (FSS2); Streptococcus gordonii, Streptococcus gordonii FSS2 [Goldstein 2002]
- Rnpep (O09175); Rattus norvegicus [Cadel 1997]
- Rnpep (O09175) (Wistar rats, gene Ap-B); Rattus norvegicus [Piesse 2004]
- RNPEP (Q9H4A4); Homo sapiens [Ohnishi 2015]
- ywaD (P25152) (ywad gene); Bacillus subtilis [Fundoiano-Hershcovitz 2005]

Reaction and mechanism:
- release of N-terminal Arg and Lys from oligopeptides when P1' is not Pro. Also acts on arylamides of Arg and Lys (exopeptidase, no endoprotease activity, the enzyme is strictly specific for the removal of N-terminal basic residues from peptides and proteins, no activity with substrates possessing Pro at the P1 position); Rattus norvegicus [Cadel 2004]
- release of N-terminal Arg and Lys from oligopeptides when P1' is not Pro. Also acts on arylamides of Arg and Lys (exopeptidase, the enzyme is strictly specific for the removal of N-terminal basic residues from peptides and proteins, no activity with substrate possessing Pro at the P1 position); Rattus norvegicus, Mus musculus, Bos taurus [Foulon 2004, Cadel 2004]
- release of N-terminal Arg and Lys from oligopeptides when P1' is not Pro. Also acts on arylamides of Arg and Lys (exopeptidase, the enzyme is strictly specific for the removal of N-terminal basic residues from peptides and proteins, no activity with substrates possessing Pro at the P1 position); Homo sapiens [Cadel 2004]

Natural substrates and products:
- the enzyme is induced by interferon-gamma, the enzyme can trim the N-terminal extended precursor to antigenic peptides in the endoplasmic reticulum; Homo sapiens [Tanioka 2003]
- the enzyme may serve as a critical factor for arginine acquisition during nutrient stress in vivo and also in the proteolysis of host proteins and peptides during SBE pathology; Streptococcus gordonii, Streptococcus gordonii FSS2 [Goldstein 2002]
- the enzyme plays a role in peptide or protein precursor processing, the enzyme expression is up-regulated during ontogenesis; Rattus norvegicus [Piesse 2004]
- the enzyme probably is involved in the final stages of peptide and protein precursor processing and maturation mechanisms via the exopeptidase pathway and thereby in some inflammatory processes and tumour development; Mus musculus, Homo sapiens, Bos taurus [Cadel 2004]
- the enzyme probably is involved in the final stages of peptide and protein precursor processing and maturation mechanisms via the exopeptidase pathway and thereby in some inflammatory processes and tumour development, the enzyme from testis preferably removes Arg and/or Lys residues from the N-terminus of various peptides; Rattus norvegicus [Foulon 2004, Cadel 2004]
- Arg-peptides + H2O -> ?; Homo sapiens, Rattus norvegicus, Sus scrofa [McDonald 1986]
- Arg-peptides + H2O -> ? (attribution to inflammatory and wound healing processes); Homo sapiens [Maekinen 1970a]
- Arg-peptides + H2O -> ? (or Lys-peptides, metabolism of kinin); Homo sapiens [Soederling 1982]
- Arg-peptides + H2O -> ? (takes part in later stages of protein degradation in chloroplasts); Pisum sativum [Cook 1997]

Substrates and products:
- no activity with Ala-Ala, Ala-Lys, Asp-Ala, Gly-Ala and Leu-Ala. The enzyme exclusively hydrolyzes basic amino acids from the amino termini of peptide substrates. The nature of the amino acid residue at the C-terminus of the dipeptide has an effect on hydrolysis rate. The activity is maximal towards dipeptides with Arg, Lys, or Ala as the C-terminal residue; Latilactobacillus sakei [Sanz 2002]
- no activity with L-Ala-7-amido-4-methylcoumarin, L-Asn-7-amido-4-methylcoumarin, L-Gln-7-amido-4-methylcoumarin, L-Glu-7-amido-4-methylcoumarin, Gly-7-amido-4-methylcoumarin, L-His-7-amido-4-methylcoumarin, L-Ile-7-amido-4-methylcoumarin, L-Leu-7-amido-4-methylcoumarin, L-Asp-7-amido-4-methylcoumarin, L-Thr-7-amido-4-methylcoumarin, L-Met-7-amido-4-methylcoumarin, L-Trp-7-amido-4-methylcoumarin, L-Ser-7-amido-4-methylcoumarin, L-Tyr-7-amido-4-methylcoumarin, and L-Val-7-amido-4-methylcoumarin; Rattus norvegicus [Hwang 2007]
- no activity with L-Ala-7-amido-4-methylcoumarin, L-Cys-7-amido-4-methylcoumarin, L-Gln-7-amido-4-methylcoumarin, L-Glu-7-amido-4-methylcoumarin, Gly-7-amido-4-methylcoumarin, L-His-7-amido-4-methylcoumarin, L-Ile-7-amido-4-methylcoumarin, L-Phe-7-amido-4-methylcoumarin, L-Pro-7-amido-4-methylcoumarin, L-Thr-7-amido-4-methylcoumarin, L-Trp-7-amido-4-methylcoumarin, L-Tyr-7-amido-4-methylcoumarin, and L-Val-7-amido-4-methylcoumarin; Bos taurus [Hwang 2007]
- no activity with L-Cys-7-amido-4-methylcoumarin, L-Asp-7-amido-4-methylcoumarin, and L-Glu-7-amido-4-methylcoumarin; Homo sapiens [Ohnishi 2015]
- no activity with L-alpha-Asn-2-naphthylamide, L-Glu-2-naphthylamide, L-Ile-2-naphthylamide, L-Phe-2-naphthylamide, L-Pro-2-naphthylamide, L-Ser-2-naphthylamide, L-Thr-2-naphthylamide, L-Trp-2-naphthylamide, L-Val-2-naphthylamide, and L-Arg-L-Arg-2-naphthylamide; Rattus norvegicus [Hui 2006]
- no detectable activity with L-Asp-2-naphthylamide; Rattus norvegicus [Fukasawa 2006]
- no hydrolysis of amino acids with apolar groups, without free alpha-amino group, or anionic amino acids; Bos taurus [Blahovec 1985]
- proteolysis is restricted to peptides with an arginine residue in the N terminus, with cleavage detected only when a hydrophobic or an uncharged residue occupies the second site; Streptococcus gordonii, Streptococcus gordonii FSS2 [Goldstein 2002]
- substrate specificity, 4-nitroanilides of Gly, Glu, Asp, Phe, Pro, and Ala-Pro are poor substrates, overview; Bacillus subtilis [Fundoiano-Hershcovitz 2005]
- substrate specificity, no activity with L-Pro-7-amido-4-methylcoumarin and L-Asp-7-amido-4-methylcoumarin, L-Ser-7-amido-4-methylcoumarin is a poor substrate, overview; Colwellia psychrerythraea [Huston 2004]
- substrate specificity, no activity with benzoyl-Arg-2-naphthylamide, and 2-naphthylamides of Glu, Ser, and Tyr, no activity with Phe-Phe-Ala-2-naphthylamide, Leu-Gly-Gly-4-methoxy-2-naphthylamide, and Gly-Pro-Leu-2-naphthylamide, overview; Capnocytophaga granulosa [Ohishi 2005]
- substrate specificity, the enzyme prefers Arg or Lys in N-terminal position, no activity with dipeptide-4-nitroanilides, overview; Ustilago maydis [Mercado-Flores 2004]
- the aminopeptidase binding site shares a similar structure to LTA4H (EC 3.3.2.6) at its ligand binding sites; Homo sapiens [Lu 2017]
- the enzyme catalyzes the N-terminal cleavage of basic residues of peptide or protein substrates; Rattus norvegicus [Piesse 2004]
- the enzyme from testis preferably removes Arg and/or Lys residues from the N-terminus of various peptides, no activity with bradykinin, neurotensin precursor and substance P, no activity with substrate possessing Pro at the P1 position; Rattus norvegicus [Cadel 2004]
- the enzyme from testis preferably removes Arg and/or Lys residues from the N-terminus of various peptides, no activity with substrate possessing Pro at the P1 position; Mus musculus, Homo sapiens, Bos taurus [Cadel 2004]
- the enzyme is strictly specific for the removal of N-terminal basic residues from peptides and proteins; Mus musculus, Homo sapiens [Foulon 2004]
- the enzyme is strictly specific for the removal of N-terminal basic residues from peptides and proteins, no activity with bradykinin, no activity with substrate possessing Pro at the P1 position; Rattus norvegicus [Foulon 2004]
- [Arg0]-Met-enkephalin + H2O -> Met-enkephalin + de-[Tyr]-Met-enkephalin (i.e. RYGGFM); Homo sapiens [Ohnishi 2015]
- Ala-2-naphthylamide + H2O -> Ala + 2-naphthylamine; Aspergillus parasiticus [Sharma 1989]
- Ala-4-nitroanilide + H2O -> Ala + 4-nitroaniline (4.6% of the activity with Leu-4-nitroanilide); Escherichia coli [Suzuki 2001]
- Ala-Ala 4-nitroanilide + H2O -> Ala-Ala + 4-nitroaniline; Pseudoxanthomonas mexicana, Pseudoxanthomonas mexicana WO24 [Sakamoto 2014]
- alpha-Glu-4-nitroanilide + H2O -> Glu + 4-nitroaniline (564% of the activity with Leu-4-nitroanilide); Escherichia coli [Suzuki 2001]
- angiotensin III + H2O -> angiotensin IV + ?; Rattus norvegicus [Banegas 2006]
- Arg 4-methylcoumarin 7-amide + H2O -> Arg + 7-amino-4-methylcoumarin; Homo sapiens [Ogawa 2014]
- Arg-4-methylcoumarin 7-amide + H2O -> Arg + 7-amino-4-methylcoumarin; Homo sapiens, Rattus norvegicus [Ishiura 1987, Mantle 1984, Hwang 2008]
- Arg-4-methylcoumaryl-7-amide + H2O -> Arg + 7-amino-4-methylcoumarin; Homo sapiens [Tanioka 2003]
- Arg-4-nitroanilide + H2O -> Arg + 4-nitroaniline; Streptococcus gordonii [Goldstein 2002]
- Arg-4-nitroanilide + H2O -> Arg + 4-nitroaniline (2.5% of the activity with Leu-4-nitroanilide); Escherichia coli [Suzuki 2001]
- Arg-4-nitroanilide + H2O -> Arg + 4-nitroaniline (as active as Arg-7-amido-4-methylcoumarin); Latilactobacillus sakei [Sanz 2002]
- Arg-7-amido-4-methylcoumarin + H2O -> Arg + 7-amino-4-methylcoumarin; Homo sapiens, Latilactobacillus sakei [Mantle 1984, Sanz 2002]
- Arg-Ala + H2O -> Arg + Ala (82% of the activity with Arg-Arg); Latilactobacillus sakei [Sanz 2002]
- Arg-alpha-atrial natriuretic factor1-20 + H2O -> Arg + alpha-atrial natriuretic factor1-20; Rattus norvegicus [Foulon 2004]
- Arg-Arg + H2O -> Arg + Arg; Latilactobacillus sakei [Sanz 2002]
- Arg-Asp + H2O -> Arg + Asp (25% of the activity with Arg-Arg); Latilactobacillus sakei [Sanz 2002]
- Arg-beta-atrial natriuretic factor1-20 + H2O -> Arg + beta-atrial natriuretic factor1-20; Rattus norvegicus [Cadel 2004]
- Arg-beta-naphthylamide + H2O -> L-arginine + 2-naphthylamine (substrate used in the activity assay); Rattus norvegicus [Hirose 2006]
- Arg-Gly + H2O -> Arg + Gly; Streptococcus gordonii [Goldstein 2002]
- Arg-Gly-Asp-Ser-Pro-Ala-Ser-Ser-Lys-Pro + H2O -> Arg + Gly-Asp-Ser-Pro-Ala-Ser-Ser-Lys-Pro (i.e. fibronectin-binding inhibitor); Streptococcus gordonii [Goldstein 2002]
- Arg-Gly-Glu-Ser + H2O -> Arg + Gly-Glu-Ser (i.e. platelet aggregation inhibitor); Streptococcus gordonii [Goldstein 2002]
- Arg-Gly-Pro-Phe-Pro-Ile + H2O -> Arg + Gly-Pro-Phe-Pro-Ile (i.e. sexual agglutination peptide); Streptococcus gordonii [Goldstein 2002]
- Arg-Gly-Tyr-Ala-Leu-Gly + H2O -> Arg + Gly-Tyr-Ala-Leu-Gly; Streptococcus mitis [Hiraoka 1983]
- Arg-Ile + H2O -> Arg + Ile (32% of the activity with Arg-Arg); Latilactobacillus sakei [Sanz 2002]
- Arg-Leu + H2O -> Arg + Leu (25% of the activity with Arg-Arg); Latilactobacillus sakei [Sanz 2002]
- Arg-Leu-enkephalin + H2O -> Arg + Leu-enkephalin; Rattus norvegicus [Foulon 2004, Cadel 2015]
- Arg-Lys + H2O -> Arg + Lys (88% of the activity with Arg-Arg); Latilactobacillus sakei [Sanz 2002]
- Arg-Lys-Asp-Val-Tyr-OH + H2O -> ?; Homo sapiens [Belbacene 1993]
- Arg-Lys-somatostatin-14 + 2 H2O -> Arg + Lys + somatostatin-14 (sequential removal of basic N-terminal residues); Rattus norvegicus [Cadel 2004]
- Arg-Lys-somatostatin-14 + H2O -> Arg-Lys + somatostatin-14; Rattus norvegicus [Foulon 2004]
- Arg-Met-enkephalin + H2O -> ?; Homo sapiens [Ogawa 2014]
- Arg-Met-enkephalin + H2O -> Arg + Met-enkephalin; Rattus norvegicus [Foulon 2004, Cadel 2004]
- Arg-neurokinin A + H2O -> Arg + neurokinin A; Rattus norvegicus [Foulon 2004, Cadel 2004]
- Arg-Phe + H2O -> Arg + Phe; Streptococcus gordonii [Goldstein 2002]
- Arg-Phe + H2O -> Arg + Phe (35% of the activity with Arg-Arg); Latilactobacillus sakei [Sanz 2002]
- Arg-Phe-Ala-Arg-Lys-Gly-Ala-Leu-Arg-Gln-Lys-Asn-Val + H2O -> Arg + Phe-Ala-Arg-Lys-Gly-Ala-Leu-Arg-Gln-Lys-Asn-Val (i.e. protein kinase C substrate); Streptococcus gordonii [Goldstein 2002]
- Arg-Pro + H2O -> Arg + Pro; Streptococcus gordonii, Streptococcus gordonii FSS2 [Goldstein 2002]
- Arg-Pro-Lys-Pro-Gln-Gly-Leu-Met + H2O -> Arg + Pro-Lys-Pro-Gln-Gly-Leu-Met (i.e. substance P); Streptococcus gordonii [Goldstein 2002]
- Arg-Pro-Pro-Gly-Phe-Ser-Pro-Phe-Arg + H2O -> Arg + Pro-Pro-Gly-Phe-Ser-Pro-Phe-Arg (i.e. bradykinin); Streptococcus gordonii, Streptococcus gordonii FSS2 [Goldstein 2002]
- Arg-Tyr-Leu-Pro-Thr + H2O -> Arg + Tyr-Leu-Pro-Thr (proctolin); Streptococcus mitis [Hiraoka 1983]
- Arg-Val-Tyr-Ile-His-Pro-Ile + H2O -> Arg + Val-Tyr-Ile-His-Pro-Ile (i.e. angiotensin III); Streptococcus gordonii [Goldstein 2002]
- Arg-Val-Tyr-Ile-His-Pro-Phe + H2O -> Arg + Val-Tyr-Ile-His-Pro-Phe (angiotensin III); Streptococcus mitis [Hiraoka 1983]
- azocasein + H2O -> ?; Pseudomonas aeruginosa [Bellemare 2008]
- azocasein + H2O -> protein fragments of azocasein of MW 71 kDa, 83 kDa, and 22 kDa; Colwellia psychrerythraea [Huston 2004]
- benzoyl-Arg-p-nitroanilide + H2O -> benzoyl-Arg + p-nitroaniline; Pisum sativum [Cook 1997]
- Cys-Gly + H2O -> Cys + Gly (4210% of the activity with Leu-4-nitroanilide); Escherichia coli [Suzuki 2001]
- elastin Congo red + H2O -> ?; Pseudomonas aeruginosa [Bellemare 2008]
- glucagon + H2O -> miniglucagon + ?; Rattus norvegicus [Pham 2007]
- Gly-2-naphthylamide + H2O -> Gly + 2-naphthylamine (1% activity compared to L-Lys-2-naphthylamide); Rattus norvegicus [Hui 2006]
- Gly-2-naphthylamide + H2O -> Gly + 2-naphthylamine (less than 0.02% activity compared to L-Arg-2-naphthylamide); Rattus norvegicus [Fukasawa 2006]
- Gly-4-nitroanilide + H2O -> Gly + 4-nitroaniline (1.3% of the activity with Leu-4-nitroanilide); Escherichia coli [Suzuki 2001]
- Gly-L-Pro-2-naphthylamide + H2O -> Gly-L-Pro + 2-naphthylamine (1% activity compared to L-Lys-2-naphthylamide); Rattus norvegicus [Hui 2006]
- Gly-Phe 4-nitroanilide + H2O -> Gly-Phe + 4-nitroaniline; Pseudoxanthomonas mexicana, Pseudoxanthomonas mexicana WO24 [Sakamoto 2014]
- kallidin + H2O -> ?; Homo sapiens [Ogawa 2014]
- kallidin + H2O -> bradykinin + ? (i.e. KRPPGFSPFR); Homo sapiens [Ohnishi 2015]
- kallidin-10 + H2O -> Lys + bradykinin; Rattus norvegicus [Foulon 2004, Cadel 2004]
- L-Ala-2-naphthylamide + H2O -> L-Ala + 2-naphthylamine; Rattus norvegicus, Capnocytophaga granulosa [Petrov 2004, Ohishi 2005]
- L-Ala-2-naphthylamide + H2O -> L-Ala + 2-naphthylamine (0.1% activity compared to L-Arg-2-naphthylamide); Rattus norvegicus [Fukasawa 2006]
- L-Ala-2-naphthylamide + H2O -> L-Ala + 2-naphthylamine (83% activity compared to L-Lys-2-naphthylamide); Rattus norvegicus [Hui 2006]
- L-Ala-4-nitroanilide + H2O -> L-Ala + 4-nitroaniline; Rattus norvegicus, Ustilago maydis [Petrov 2004, Mercado-Flores 2004]
- L-Ala-4-nitroanilide + H2O -> L-Ala + 4-nitroaniline (low activity); Bacillus subtilis [Fundoiano-Hershcovitz 2005]
- L-Ala-7-amido-4-methylcoumarin + H2O -> L-Ala + 7-amino-4-methylcoumarin; Homo sapiens, Vittaforma corneae [Saitoh 2006, Millership 2002]
- L-Ala-7-amido-4-methylcoumarin + H2O -> L-Ala + 7-amino-4-methylcoumarin (about 2% activity compared to L-Arg-7-amido-4-methylcoumarin); Homo sapiens [Ohnishi 2015]
- L-Ala-7-amido-4-methylcoumarin + H2O -> L-Ala + 7-amino-4-methylcoumarin (best substrate); Colwellia psychrerythraea [Huston 2004]
- L-Ala-Ala-Pro-Leu-4-nitroanilide + H2O -> L-Ala-Ala-Pro-Leu + 4-nitroaniline; Colwellia psychrerythraea [Huston 2004]
- L-Arg 7-amido-4-methylcoumarin + H2O -> L-Arg + 7-amino-4-methylcoumarin (fluorogenic substrate, best substrate); Toxoplasma gondii [Berthonneau 2000]
- L-Arg-(Met)enkephalin + H2O -> L-Arg + (Met)enkephalin; Rattus norvegicus, Bos taurus [Hwang 2007]
- L-Arg-2-naphthylamide + H2O -> L-Arg + 2-naphthylamine; Aspergillus parasiticus, Streptococcus mitis, Homo sapiens, Rattus norvegicus, Sus scrofa, Oncorhynchus mykiss, Sparus aurata, Capnocytophaga granulosa [Sharma 1989, Hiraoka 1983, Soederling 1983b, Kawata 1980b, Knuuttila 1978, Maekinen 1971, Hopsu 1966b, Cadel 1995, Nagata 1991, Petrov 2004, Piesse 2004, Foulon 2004, Agirregoitia 2005, Ohishi 2005, Gasparello-Clemente 2003, Hirose 2006, Pham 2007, Banegas 2006, Cadel 2015]
- L-Arg-2-naphthylamide + H2O -> L-Arg + 2-naphthylamine (100% activity); Rattus norvegicus [Fukasawa 2006]
- L-Arg-2-naphthylamide + H2O -> L-Arg + 2-naphthylamine (17% activity compared to L-Lys-2-naphthylamide); Rattus norvegicus [Hui 2006]
- L-Arg-4-nitroanilide + H2O -> L-Arg + 4-nitroaniline; Rattus norvegicus, Ustilago maydis [Petrov 2004, Mercado-Flores 2004]
- L-Arg-4-nitroanilide + H2O -> L-Arg + 4-nitroaniline (best substrate); Bacillus subtilis [Fundoiano-Hershcovitz 2005]

References:
[Sharma 1989] Sharma, A.; Padwal-Desai, S.R.; Ninjoor, V. Intracellular hydrolases of Aspergillus parasiticus and Aspergillus flavus (1989), Biochem. Biophys. Res. Commun., 159, 464-471.
[Mendz 1989] Mendz, G.L.; McCall, M.N.; Kuchel, P.W. Characterization of leukocyte enzymes involved in the release of amino acids in incubated blood cell lysates (1989), J. Biol. Chem., 264, 2108-2117.
[Schmidt 1988] Schmidt, U.; Weller, D.; Holder, A.; Lieberknecht, A. Total synthesis of OF4949-III, a natural inhibitor of aminopeptidase B from Ehrlich ascites carcinoma cells (1988), Tetrahedron Lett., 29, 3227-3230.
[Lauffart 1988a] Lauffart, B.; Mantle, D. Rationalization of aminopeptidase activities in human skeletal muscle soluble extract (1988), Biochim. Biophys. Acta, 956, 300-306.
[Harbeson 1988] Harbeson, S.L.; Rich, D.H. Inhibition of arginine aminopeptidase by bestatin and arphamenine analogues. Evidence for a new mode of binding to aminopeptidases (1988), Biochemistry, 27, 7301-7310.
[Lauffart 1988b] Lauffart, B.; McDermott, J.; Jones, P.; Mantle, D. Amino acid inhibition of aminopeptidases purified from human cerebral cortex (1988), Biochem. Soc. Trans., 16, 849-850.
[Ishiura 1987] Ishiura, S.; Yamamoto, T.; Yamamoto, M.; Nojima, M.; Aoyagi, T.; Sugita, H. Human skeletal muscle contains two major aminopeptidases: an anion-activated aminopeptidase B and an aminopeptidase M-like enzyme (1987), J. Biochem., 102, 1023-1031.
[Ocain 1987] Ocain, T.D.; Rich, D.H. L-Lysinethiol: a subnanomolar inhibitor of aminopeptidase B (1987), Biochem. Biophys. Res. Commun., 145, 1038-1042.
[Hiraoka 1985] Hiraoka, B.Y. Immunochemical properties and intracellular localization of two molecular forms of arginine aminopeptidase in Streptococcus mitis ATCC 9811 (1985), Biochim. Biophys. Acta, 841, 166-172.
[Blahovec 1985] Blahovec, J.; Bartik, M.; Kasafirek, E. Isolation and partial characterization of bovine liver aminopeptidase B (1985), Collect. Czech. Chem. Commun., 50, 1249-1257.
[Chan 1985] Chan, S.A.T.; Toursarkissian, K.; Sweeny, J.P.; Jones, T.H.D. Dipeptidyl-aminopeptidases and aminopeptidases in Dictyostelium discoideum (1985), Biochem. Biophys. Res. Commun., 127, 962-968.
[Mantle 1984] Mantle, D.; Lauffart, B.; Pennington, R.J.T. Purification and partial characterization of arginine aminopeptidases from human skeletal muscle (1984), Biochem. Soc. Trans., 12, 826-827.
[Hiraoka 1983] Hiraoka, B.Y.; Fukasawa, K.; Harada, M. Purification and characterization of two novel arginine aminopeptidases from Streptococcus mitis ATCC 9811 (1983), J. Biochem., 94, 1201-1208.
[Matsuzawa 1983] Matsuzawa, T.; Hatsugai, M. Effect of age on the activity of rat testicular arginine-aminopeptidase (1983), Experientia, 39, 388-389.
[Soederling 1983a] Soederling, E.; Mäkinen, K.K. Modification of the Cl- -activated arginine aminopeptidases from rat liver and human erythrocytes: a comparative study (1983), Arch. Biochem. Biophys., 220, 11-21.
[Soederling 1983b] Soederling, E. Substrate specificities of Cl- -activated arginine aminopeptidases from human and rat origin (1983), Arch. Biochem. Biophys., 220, 1-10.
[Soederling 1982] Soederling, E. Effect of Cl- on the function of the Cl- -activated arginine aminopeptidase purified from human erythrocytes (1982), Arch. Biochem. Biophys., 216, 105-115.
[Kawata 1980a] Kawata, S.; Takayama, S.; Ninimiya, K.; Makisumi, S. Purification and some properties of porcine liver aminopeptidase B (1980), J. Biochem., 88, 1025-1032.
[Kawata 1980b] Kawata, S.; Takayama, S.; Ninomiya, K.; Makisumi, S. Porcine liver aminopeptidase B. Substrate specificity and inhibition by amino acids (1980), J. Biochem., 88, 1601-1605.
[Knuuttila 1978] Knuuttila, M.; Virtanen, K.; Soederling, E.; Maekinen, K.K. A chloride-activated aminopeptidase in rat inflammatory exudate: properties and evidence of the origin of the enzyme (1978), Biochem. Biophys. Res. Commun., 81, 374-381.
[Aoyagi 1976] Aoyagi, T.; Suda, H.; Nagai, M.; Ogawa, K.; Suzuki, J.; Takeuchi, T.; Umezawa, H. Aminopeptidase activities on the surface of mammalian cells (1976), Biochim. Biophys. Acta, 452, 131-143.
[Suda 1976] Suda, H.; Aoyagi, T.; Takeuchi, T.; Umezawa, H. Inhibition of aminopeptidase B and leucine aminopeptidase by bestatin and its stereoisomer (1976), Arch. Biochem. Biophys., 177, 196-200.
[Mäkinen 1972] Mäkinen, P.L.; Mäkinen, K.K. Fractionation and properties of aminopeptidase B during purification and storage (1972), Int. J. Pept. Protein Res., 4, 241-255.
[Maekinen 1972] Maekinen, K.K. Evidence for the aggregation of aminopeptidase B during storage and breakdown of the aggregate by substrate and serum albumin (1972), Biochim. Biophys. Acta, 271, 413-418.
[Maekinen 1971] Maekinen, K.K.; Maekinen, P.L. Evidence on erythrocyte aminopeptidase B (1971), Int. J. Pept. Protein Res., 111, 41-47.
[Maekinen 1970a] Maekinen, K.K.; Paunio, K.U. Demonstration of aminopeptidase B in human periodontal tissues (1970), Acta Chem. Scand., 24, 1103-1104.
[Maekinen 1970b] Maekinen, P.L.; Raekallio, J.; Maekinen, K.K. On the localization of aminopeptidase B and separation of its two molecular forms by automated recycling chromatography (1970), Acta Chem. Scand., 24, 1101-1102.
[Maekinen 1967a] Maekinen, K.K.; Hopsu-Havu, V.K. The active centre of aminopeptidase B. I. The effects of various chemical reagents (1967), Enzymologia, 32, 333-346.
[Maekinen 1967b] Maekinen, K.K.; Hopsu-Havu, V.K. The active centre of aminopeptidase B. II. Kinetic studies (1967), Enzymologia, 32, 347-363.
[Hopsu 1966a] Hopsu, V.K.; Maekinen, K.K.; Glenner, G.G. Purification of a mammalian peptidase selective for N-terminal arginine and lysine residues: aminopeptidase B (1966), Arch. Biochem. Biophys., 114, 557-566.
[Hopsu-Havu 1967] Hopsu-Havu, V.K.; Maekinen, K.K. A simplified method for purification of rat liver aminopeptidase B (1967), Arch. Biochem. Biophys., 118, 257-258.
[Hopsu 1966b] Hopsu, V.K.; Maekinen, K.K.; Glenner, G.G. Characterization of aminopeptidase B: substrate specificity and affector studies (1966), Arch. Biochem. Biophys., 114, 567-575.
[McDonald 1986] McDonald, J.K.; Barrett, A.J. Soluble arginyl aminopeptidase (1986), Mammalian Proteases, Academic Press, 2, 48-55.
[Cadel 1995] Cadel, S.; Pierotti, A.R.; Foulon, T.; Creminon, C.; Barre, N.; Segretain, D.; Cohen, P. Aminopeptidase B in the rat testes: isolation, functional properties and cellular localization in the seminiferous tubules (1995), Mol. Cell. Endocrinol., 110, 149-160.
[Cadel 1997] Cadel, S.; Foulon, T.; Viron, A.; Balogh, A.; Midol-Monnet, S.; Noel, N.; Cohen, P. Aminopeptidase B from the rat testis is a bifunctional enzyme structurally related to leukotriene-A4 hydrolase (1997), Proc. Natl. Acad. Sci. USA, 94, 2963-2968.
[Cook 1997] Cook, M.; Adam, Z. Purification and characterization of an arginyl peptidase from the chloroplast stroma of pea seedlings (1997), Plant Physiol. Biochem., 35, 163-168.
[Toldra 1996] Toldra, F.; Falkous, G.; Flores, M.; Mantle, D. Comparison of aminopeptidase inhibition by amino acids in human and porcine skeletal muscle tissues in vitro (1996), Comp. Biochem. Physiol. B, 115, 445-450.
[Fukasawa 1996] Fukasawa, K.M.; Fukasawa, K.; Kanai, M.; Fujii, S.; Harada, M. Molecular cloning and expression of rat liver aminopeptidase B (1996), J. Biol. Chem., 271, 30731-30735.
[Yamada 1994] Yamada, M.; Sukenaga, Y.; Fujii, H.; Abe, F.; Takeuchi, T. Purification and characterization of a ubenimex (Bestatin)-sensitive aminopeptidase B-like enzyme from K562 human chronic myeloid leukemia cells (1994), FEBS Lett., 342, 53-56.
[Belbacene 1993] Belbacene, N.; Mari, B.; Rossi, B.; Auberger, P. Characterization and purification of T lymphocyte aminopeptidase B: a putative marker of T cell activation (1993), Eur. J. Immunol., 23, 1948-1955.
[Nagata 1991] Nagata, Y.; Mizutani, S.; Nomura, S.; Kurauchi, O.; Kasugai, M.; Tomoda, Y. Purification and properties of human placental aminopeptidase B (1991), Enzyme, 45, 165-173.
[Floderus 1990] Floderus, E.; Linder, L.E.; Sund, M.S. Characterization of membrane-associated arginine aminopeptidase in Streptococcus sanguis 903 (1990), Curr. Microbiol., 21, 145-149.
[Herranz 1991] Herranz, R.; Garcia-Lopez, M.T.; Perez, C. Synergistic inhibition of aminopeptidase B by penicillamine or cysteine and metallic salts (1991), Arch. Pharm., 324, 239-241.
[Flores 1998] Flores, M.; Aristoy, M.C.; Toldra, F. Feedback inhibition of porcine muscle alanyl and arginyl aminopeptidases in cured meat products (1998), J. Agric. Food Chem., 46, 4982-4986.
[Sanz 2002] Sanz, Y.; Toldra, F. Purification and characterization of an arginine aminopeptidase from Lactobacillus sakei (2002), Appl. Environ. Microbiol., 68, 1980-1987.
[Suzuki 2001] Suzuki, H.; Kamatani, S.; Kumagai, H. Purification and characterization of aminopeptidase B from Escherichia coli K-12 (2001), Biosci. Biotechnol. Biochem., 65, 1549-1558.
[Goldstein 2002] Goldstein, J.M.; Nelson, D.; Kordula, T.; Mayo, J.A.; Travis, J. Extracellular arginine aminopeptidase from Streptococcus gordonii FSS2 (2002), Infect. Immun., 70, 836-843.
[Tanioka 2003] Tanioka, T.; Hattori, A.; Masuda, S.; Nomura, Y.; Nakayama, H.; Mizutani, S.; Tsujimoto, M. Human leukocyte-derived arginine aminopeptidase. The third member of the oxytocinase subfamily of aminopeptidases (2003), J. Biol. Chem., 278, 32275-32283.
[Huston 2004] Huston, A.L.; Methe, B.; Deming, J.W. Purification, characterization, and sequencing of an extracellular cold-active aminopeptidase produced by marine psychrophile Colwellia psychrerythraea strain 34H (2004), Appl. Environ. Microbiol., 70, 3321-3328.
[Saitoh 2006] Saitoh, Y.; Koizumi, K.; Minami, T.; Sekine, K.; Sakurai, H.; Saiki, I. A derivative of aminopeptidase inhibitor (BE15) has a dual inhibitory effect of invasion and motility on tumor and endothelial cells (2006), Biol. Pharm. Bull., 29, 709-712.
[Petrov 2004] Petrov, V.V.; Fagard, R.H.; Lijnen, P.J. Arginine-aminopeptidase in rat cardiac fibroblastic cells participates in angiotensin peptide turnover (2004), Cardiovasc. Res., 61, 724-735.
[Piesse 2004] Piesse, C.; Cadel, S.; Gouzy-Darmon, C.; Jeanny, J.C.; Carriere, V.; Goidin, D.; Jonet, L.; Gourdji, D.; Cohen, P.; Foulon, T. Expression of aminopeptidase B in the developing and adult rat retina (2004), Exp. Eye Res., 79, 639-648.
[Berthonneau 2000] Berthonneau, J.; Rodier, M.H.; El Moudni, B.; Jacquemin, J.L. Toxoplasma gondii: Purification and characterization of an immunogenic metallopeptidase (2000), Exp. Parasitol., 95, 158-162.
[Mercado-Flores 2004] Mercado-Flores, Y.; Noriega-Reyes, Y.; Ramirez-Zavala, B.; Hernandez-Rodriguez, C.; Villa-Tanaca, L. Purification and characterization of aminopeptidase (pumAPE) from Ustilago maydis (2004), FEMS Microbiol. Lett., 234, 247-253.
[Fundoiano-Hershcovitz 2005] Fundoiano-Hershcovitz, Y.; Rabinovitch, L.; Shulami, S.; Reiland, V.; Shoham, G.; Shoham, Y. The ywad gene from Bacillus subtilis encodes a double-zinc aminopeptidase (2005), FEMS Microbiol. Lett., 243, 157-163.
[Foulon 2004] Foulon, T.; Cadel, S.; Piesse, C.; Cohen, P. Aminopeptidase B (2004), Handbook of Proteolytic Enzymes (Barrett, J. ; Rawlings, N. D. ; Woessner, J. F. , eds) Academic Press, 1, 328-332.
[Agirregoitia 2005] Agirregoitia, N.; Laiz-Carrion, R.; Varona, A.; Rio, M.P.; Mancera, J.M.; Irazusta, J. Distribution of peptidase activity in teleost and rat tissues (2005), J. Comp. Physiol. B, 175, 433-444.
[Millership 2002] Millership, J.J.; Chappell, C.; Okhuysen, P.C.; Snowden, K.F. Characterization of aminopeptidase activity from three species of microsporidia: Encephalitozoon cuniculi, Encephalitozoon hellem, and Vittaforma corneae (2002), J. Parasitol., 88, 843-848.
[Ohishi 2005] Ohishi, K.; Yamamoto, T.; Tomofuji, T.; Tamaki, N.; Watanabe, T. Isolation and characterization of aminopeptidase from Capnocytophaga granulosa ATCC 51502 (2005), Oral Microbiol. Immunol., 20, 67-72.
[Gasparello-Clemente 2003] Gasparello-Clemente, E.; Casis, L.; Varona, A.; Gil, J.; Irazusta, J.; Silveira, P.F. Aminopeptidases in visceral organs during alterations in body fluid volume and osmolality (2003), Peptides, 24, 1367-1372.
[Cadel 2004] Cadel, S.; Piesse, C.; Gouzy-Darmon, C.; Cohen, P.; Foulon, T. Arginyl aminopeptidase (2004), Proteases in Biology and Disease (Hooper, N. M. ; Lendeckel, U. ) Springer, 2, 113-126.
[Bellemare 2008] Bellemare, A.; Vernoux, N.; Morisset, D.; Bourbonnais, Y. Human pre-elafin inhibits a Pseudomonas aeruginosa-secreted peptidase and prevents its proliferation in complex media (2008), Antimicrob. Agents Chemother., 52, 483-490.
[Fukasawa 2006] Fukasawa, K.M.; Hirose, J.; Hata, T.; Ono, Y. Aspartic acid 405 contributes to the substrate specificity of aminopeptidase B (2006), Biochemistry, 45, 11425-11431.
[Hirose 2006] Hirose, J.; Ohsaki, T.; Nishimoto, N.; Matuoka, S.; Hiromoto, T.; Yoshida, T.; Minoura, T.; Iwamoto, H.; Fukasawa, K.M. Characterization of the metal-binding site in aminopeptidase B (2006), Biol. Pharm. Bull., 29, 2378-2382.
[Pinyol 2007] Pinyol, M.; Bea, S.; Pla, L.; Ribrag, V.; Bosq, J.; Rosenwald, A.; Campo, E.; Jares, P. Inactivation of RB1 in mantle-cell lymphoma detected by nonsense-mediated mRNA decay pathway inhibition and microarray analysis (2007), Blood, 109, 5422-5429.
[Pham 2007] Pham, V.L.; Cadel, M.S.; Gouzy-Darmon, C.; Hanquez, C.; Beinfeld, M.C.; Nicolas, P.; Etchebest, C.; Foulon, T. Aminopeptidase B, a glucagon-processing enzyme: site directed mutagenesis of the Zn2+-binding motif and molecular modelling (2007), BMC Biochem., 8, 21.
[Knotz 2006] Knotz, S.; Boersma, M.; Saborowski, R. Microassays for a set of enzymes in individual small marine copepods (2006), Comp. Biochem. Physiol. A, 145, 406-411.
[Bolumar 2006] Bolumar, T.; Sanz, Y.; Aristoy, M.; Toldra, F. Protease (PrA and PrB) and prolyl and arginyl aminopeptidase activities from Debaryomyces hansenii as a function of growth phase and nutrient sources (2006), Int. J. Food Microbiol., 107, 20-26.
[Hwang 2007] Hwang, S.R.; ONeill, A.; Bark, S.; Foulon, T.; Hook, V. Secretory vesicle aminopeptidase B related to neuropeptide processing: molecular identification and subcellular localization to enkephalin- and NPY-containing chromaffin granules (2007), J. Neurochem., 100, 1340-1350.
[Banegas 2006] Banegas, I.; Prieto, I.; Vives, F.; Alba, F.; de Gasparo, M.; Segarra, A.B.; Hermoso, F.; Duran, R.; Ramirez, M. Brain aminopeptidases and hypertension (2006), J. Renin Angiotensin Aldosterone Syst., 7, 129-134.
[Qu 2007] Qu, H.Q.; Marchand, L.; Frechette, R.; Bacot, F.; Lu, Y.; Polychronakos, C. No association of type 1 diabetes with a functional polymorphism of the LRAP gene (2007), Mol. Immunol., 44, 2135-2138.
[Hui 2006] Hui, M.; Hui, K.S. A novel aminopeptidase with highest preference for lysine (2006), Neurochem. Res., 31, 95-102.
[Hwang 2008] Hwang, S.R.; Hook, V. Zinc regulation of aminopeptidase B involved in neuropeptide production (2008), FEBS Lett., 582, 2527-2531.
[Bogra 2009a] Bogra, P.; Singh, J.; Singh, H. Immobilization of goat brain aminopeptidase B in calcium alginate beads (2009), Biocatal. Biotransform., 27, 96-101.
[Bogra 2009b] Bogra, P.; Singh, J.; Singh, H. Purification and characterization of aminopeptidase B from goat brain (2009), Process Biochem., 44, 776-780.
[Sakamoto 2014] Sakamoto, Y.; Suzuki, Y.; Iizuka, I.; Tateoka, C.; Roppongi, S.; Okada, H.; Nonaka, T.; Morikawa, Y.; Nakamura, K.; Ogasawara, W.; Tanaka, N. Crystallization and preliminary X-ray crystallographic studies of dipeptidyl aminopeptidase BII from Pseudoxanthomonas mexicana WO24 (2014), Acta Crystallogr. Sect. F, 70, 221-224.
[Ogawa 2014] Ogawa, Y.; Ohnishi, A.; Goto, Y.; Sakuma, Y.; Watanabe, J.; Hattori, A.; Tsujimoto, M. Role of glutamine-169 in the substrate recognition of human aminopeptidase B (2014), Biochim. Biophys. Acta, 1840, 1872-1881.
[Cadel 2015] Cadel, S.; Darmon, C.; Pernier, J.; Herve, G.; Foulon, T. The M1 family of vertebrate aminopeptidases: Role of evolutionarily conserved tyrosines in the enzymatic mechanism of aminopeptidase B (2015), Biochimie, 109, 67-77.
[Ye 2012] Ye, M.; Wysocki, J.; Gonzalez-Pacheco, F.R.; Salem, M.; Evora, K.; Garcia-Halpin, L.; Poglitsch, M.; Schuster, M.; Batlle, D. Murine recombinant angiotensin-converting enzyme 2: effect on angiotensin II-dependent hypertension and distinctive angiotensin-converting enzyme 2 inhibitor characteristics on rodent and human angiotensin-converting enzyme 2 (2012), Hypertension, 60, 730-740.
[Cadel 2019] Cadel, S.; Darmon, C.; Desert, A.; Mahbouli, M.; Piesse, C.; Ghelis, T.; Lafont, R.; Foulon, T. The effects of curcumin, mangiferin, resveratrol and other natural plant products on aminopeptidase B activity (2019), Biochem. Biophys. Res. Commun., 512, 832-837 .
[Ohnishi 2015] Ohnishi, A.; Watanabe, J.; Ogawa, Y.; Goto, Y.; Hattori, A.; Tsujimoto, M. Involvement of phenylalanine 297 in the construction of the substrate pocket of human aminopeptidase B (2015), Biochemistry, 54, 6062-6070 .
[Zhang 2017] Zhang, F.; Wu, D.; Wang, G.; Hou, S.; Ou-Yang, P.; Huang, J.; Xu, X. Synthesis and biological evaluation of novel 1,2,3-benzotriazin-4-one derivatives as leukotriene A4 hydrolase aminopeptidase inhibitors (2017), Chin. Chem. Lett., 28, 1044-1048 .
[Lu 2017] Lu, W.; Yao, X.; Ouyang, P.; Dong, N.; Wu, D.; Jiang, X.; Wu, Z.; Zhang, C.; Xu, Z.; Tang, Y.; Zou, S.; Liu, M.; Li, J.; Zeng, M.; Lin, P.; Cheng, F.; Huang, J. Drug repurposing of histone deacetylase inhibitors that alleviate neutrophilic inflammation in acute lung injury and idiopathic pulmonary fibrosis via inhibiting leukotriene A4 hydrolase and blocking LTB4 biosynthesis (2017), J. Med. Chem., 60, 1817-1828 .